Mir335 (MGI:MGI:3619348)
GO-CAM causal activity model. Organism: Mus musculus.

Annotated activities:
- Mir335 acts causally upstream of or within response to oxygen levels [PMID 18723672]
- Mir335 acts causally upstream of or within cellular response to leukemia inhibitory factor [PMID 20439489]